# CCR5-OPRM1 complex

Organism: Homo sapiens
Source: CORUM
Cell line: CEMx174 lymphocytes
Purification: coimmunoprecipitation
Reference: PMID 12413885

Subunits (2):
- CCR5 (C-C motif chemokine receptor 5): C-C chemokine receptor type 5
- OPRM1 (opioid receptor mu 1): Mu-type opioid receptor

Functions: G protein-coupled receptor signaling pathway; G protein-coupled opioid receptor signaling pathway; chemokine-mediated signaling pathway
Disease: Morphine, a mu opioid receptor (MOR) agonist, can accelerate HIV infection through up-regulating the expression of the chemokine receptor CCR5, a co-receptor for HIV invasion to the host cells (PMID: 22354464).
Drugs: In order to study the MOR–CCR5 heterodimer, a bivalent ligand 1 with a 21-atom spacer, which combines the pharmacophores of naltrexone (a MOR antagonist) and maraviroc (a CCR5 antagonist) into one molecule was designed and synthesized. The steric hindrance generated from the spacer affected the binding affinity and Ca2+ flux inhibition function activity of bivalent ligand 1 at the chemokine receptor CCR5 more profoundly than it did at the mu opioid receptor (MOR). However, the CCR5 radioligand binding affinity and the Ca2+ flux inhibition function of the ligand seemed not necessarily to correlate with its antiviral activity given that it was at least two times more potent than maraviroc alone in reducing Tat expression upon HIV-1 infection in human astrocytes. Furthermore, the ligand was also about two times more potent than the simple mixture of maraviroc and naltrexone in the same viral entry inhibition assay. Therefore bivalent ligand 1 seemed to function more effectively by targeting specifically the putative MOR-CCR5 heterodimer in the viral invasion process (PMID: 23682308).
